D-aminoacyl-tRNA deacylase
Rhea reaction RHEA:13953 (part 1 of 3)

Enzyme classification: EC 3.1.1.96, D-aminoacyl-tRNA deacylase
Equation: a D-aminoacyl-tRNA + H2O = a tRNA + a D-alpha-amino acid + H(+)
Participants:
- a D-aminoacyl-tRNA: GENERIC:10124; reactive part O-adenylyl-D-amino acid group (CHEBI:79333)
- H2O [water]: CHEBI:15377; formula H2O, charge 0; SMILES O
- a tRNA: GENERIC:10123; reactive part AMP 3'-end residue (CHEBI:78442)
- a D-alpha-amino acid [D-α-amino acid zwitterion]: CHEBI:59871; formula C2H4NO2R, charge 0; SMILES *[C@@H]([NH3+])C(=O)[O-]
- H(+) [hydron]: CHEBI:15378; formula H, charge 1; SMILES [H+]
Reaction SMILES (left to right): *[C@@H]([NH3+])C(=O)O[C@H]1[C@@H](O)[C@H](N2C=NC3=C2N=CN=C3N)O[C@@H]1COP(*)(=O)[O-].[H]O[H]>>*P(=O)([O-])OC[C@H]1O[C@@H](N2C=NC3=C(N)N=CN=C32)[C@H](O)[C@@H]1O.*[C@@H]([NH3+])C(=O)[O-].[H+]
Status: approved, chemically balanced.
Gene Ontology function: GO:0051499 D-aminoacyl-tRNA deacylase activity
Cross-references: EcoCyc RXN-15041; MetaCyc RXN-15041
General form of 4 reaction(s):
- D-tyrosyl-tRNA(Tyr) + H2O = D-tyrosine + tRNA(Tyr) (RHEA:25347)
- D-phenylalanyl-tRNA(Phe) + H2O = tRNA(Phe) + D-phenylalanine + H(+) (RHEA:69791)
- D-aspartyl-tRNA(Asp) + H2O = tRNA(Asp) + D-aspartate + H(+) (RHEA:69795)
- D-tryptophanyl-tRNA(Trp) + H2O = tRNA(Trp) + D-tryptophan (RHEA:69799)

Enzymes curated in Swiss-Prot (600 proteins, 597 organisms):
- Arabidopsis thaliana (Mouse-ear cress): GEK1, D-aminoacyl-tRNA deacylase (Q9ZPQ3; experimental; PMID:17251192)
- Danio rerio (Zebrafish) (Brachydanio rerio): dtd1, D-aminoacyl-tRNA deacylase 1 (F1QGC8; experimental; PMID:28362257); dtd2, D-aminoacyl-tRNA deacylase 2 (Q68EL2; experimental; PMID:29410408)
- Drosophila melanogaster (Fruit fly): Dtd, D-aminoacyl-tRNA deacylase (Q9VGP0; experimental; PMID:28362257)
- Escherichia coli (strain K12): dtd, D-aminoacyl-tRNA deacylase (P0A6M4; experimental; PMID:10383414, PMID:10918062, PMID:4292198)
- Gallus gallus (Chicken): DTD2, D-aminoacyl-tRNA deacylase 2 (E1C762; experimental; PMID:29410408)
- Homo sapiens (Human): DTD1, D-aminoacyl-tRNA deacylase 1 (Q8TEA8; by similarity); DTD2, D-aminoacyl-tRNA deacylase 2 (Q96FN9; experimental; PMID:29410408)
- Leishmania major: dtd1, D-aminoacyl-tRNA deacylase 1 (Q4Q1E7; experimental; PMID:28362257)
- Mus musculus (Mouse): Dtd2, D-aminoacyl-tRNA deacylase 2 (Q8BHA3; experimental; PMID:29410408); Dtd1, D-aminoacyl-tRNA deacylase 1 (Q9DD18; by similarity)
- Plasmodium falciparum (isolate 3D7): DTD, D-aminoacyl-tRNA deacylase (Q8IIS0; experimental; PMID:24302572, PMID:20007323)
- Pyrococcus abyssi (strain GE5 / Orsay): dtdA, D-aminoacyl-tRNA deacylase (Q9V2R8; experimental; PMID:16844682, PMID:17251192)
- Saccharolobus solfataricus (strain ATCC 35092 / DSM 1617 / JCM 11322 / P2) (Sulfolobus solfataricus): dtdA, D-aminoacyl-tRNA deacylase (Q97WI2; experimental; PMID:16844682)
- Synechocystis sp. (strain ATCC 27184 / PCC 6803 / Kazusa): dtd3, D-aminoacyl-tRNA deacylase (P73335; experimental; PMID:19332551)
- Acaryochloris marina (strain MBIC 11017): dtd, D-aminoacyl-tRNA deacylase (B0BZ98; by sequence model)
- Acetivibrio thermocellus (strain ATCC 27405 / DSM 1237 / JCM 9322 / NBRC 103400 / NCIMB 10682 / NRRL B-4536 / VPI 7372) (Clostridium thermocellum): dtd, D-aminoacyl-tRNA deacylase (A3DF46; by sequence model)
- Acidothermus cellulolyticus (strain ATCC 43068 / DSM 8971 / 11B): dtd, D-aminoacyl-tRNA deacylase (A0LQX9; by sequence model)
- Acidovorax ebreus (strain TPSY) (Diaphorobacter sp. (strain TPSY)): dtd, D-aminoacyl-tRNA deacylase (B9MCH0; by sequence model)
- Acidovorax sp. (strain JS42): dtd, D-aminoacyl-tRNA deacylase (A1WC42; by sequence model)
- Acinetobacter baumannii (strain AB0057): dtd, D-aminoacyl-tRNA deacylase (B7I245; by sequence model)
- Acinetobacter baumannii (strain AB307-0294): dtd, D-aminoacyl-tRNA deacylase (B7GUW9; by sequence model)
- Acinetobacter baumannii (strain ACICU): dtd, D-aminoacyl-tRNA deacylase (B2I1P4; by sequence model)
- Acinetobacter baumannii (strain ATCC 17978 / DSM 105126 / CIP 53.77 / LMG 1025 / NCDC KC755 / 5377): dtd, D-aminoacyl-tRNA deacylase (A3MA28; by sequence model)
- Acinetobacter baumannii (strain AYE): dtd, D-aminoacyl-tRNA deacylase (B0V9V8; by sequence model)
- Acinetobacter baumannii (strain SDF): dtd, D-aminoacyl-tRNA deacylase (B0VP57; by sequence model)
- Acinetobacter baylyi (strain ATCC 33305 / BD413 / ADP1): dtd, D-aminoacyl-tRNA deacylase (Q6F6W0; by sequence model)
- Actinobacillus pleuropneumoniae serotype 3 (strain JL03): dtd, D-aminoacyl-tRNA deacylase (B0BTX7; by sequence model)
- Actinobacillus pleuropneumoniae serotype 5b (strain L20): dtd, D-aminoacyl-tRNA deacylase (A3N3P1; by sequence model)
- Actinobacillus pleuropneumoniae serotype 7 (strain AP76): dtd, D-aminoacyl-tRNA deacylase (B3H319; by sequence model)
- Actinobacillus succinogenes (strain ATCC 55618 / DSM 22257 / CCUG 43843 / 130Z): dtd, D-aminoacyl-tRNA deacylase (A6VL72; by sequence model)
- Aeromonas hydrophila subsp. hydrophila (strain ATCC 7966 / DSM 30187 / BCRC 13018 / CCUG 14551 / JCM 1027 / KCTC 2358 / NCIMB 9240 / NCTC 8049): dtd, D-aminoacyl-tRNA deacylase (A0KEZ2; by sequence model)
- Aeropyrum pernix (strain ATCC 700893 / DSM 11879 / JCM 9820 / NBRC 100138 / K1): dtdA, D-aminoacyl-tRNA deacylase (Q9YBW7; by sequence model)
- Akkermansia muciniphila (strain ATCC BAA-835 / DSM 22959 / JCM 33894 / BCRC 81048 / CCUG 64013 / CIP 107961 / Muc): dtd, D-aminoacyl-tRNA deacylase (B2UQS5; by sequence model)
- Albidiferax ferrireducens (strain ATCC BAA-621 / DSM 15236 / T118) (Rhodoferax ferrireducens): dtd, D-aminoacyl-tRNA deacylase (Q220S3; by sequence model)
- Alcanivorax borkumensis (strain ATCC 700651 / DSM 11573 / NCIMB 13689 / SK2): dtd, D-aminoacyl-tRNA deacylase (Q0VM94; by sequence model)
- Aliivibrio fischeri (strain ATCC 700601 / ES114) (Vibrio fischeri): dtd, D-aminoacyl-tRNA deacylase (Q5E8Q0; by sequence model)
- Aliivibrio fischeri (strain MJ11) (Vibrio fischeri): dtd, D-aminoacyl-tRNA deacylase (B5FFD2; by sequence model)
- Aliivibrio salmonicida (strain LFI1238) (Vibrio salmonicida (strain LFI1238)): dtd, D-aminoacyl-tRNA deacylase (B6EGQ6; by sequence model)
- Alkalilimnicola ehrlichii (strain ATCC BAA-1101 / DSM 17681 / MLHE-1): dtd, D-aminoacyl-tRNA deacylase (Q0A5C9; by sequence model)
- Alkaliphilus metalliredigens (strain QYMF): dtd, D-aminoacyl-tRNA deacylase (A6TQP0; by sequence model)
- Alkaliphilus oremlandii (strain OhILAs) (Clostridium oremlandii (strain OhILAs)): dtd, D-aminoacyl-tRNA deacylase (A8MGN0; by sequence model)
- Alteromonas mediterranea (strain DSM 17117 / CIP 110805 / LMG 28347 / Deep ecotype): dtd, D-aminoacyl-tRNA deacylase (B4RYB0; by sequence model)
- Anaeromyxobacter dehalogenans (strain 2CP-C): dtd, D-aminoacyl-tRNA deacylase (Q2IMC5; by sequence model)
- Anoxybacillus flavithermus (strain DSM 21510 / WK1): dtd, D-aminoacyl-tRNA deacylase (B7GFP2; by sequence model)
- Aquifex aeolicus (strain VF5): dtd, D-aminoacyl-tRNA deacylase (O66742; by sequence model)
- Archaeoglobus fulgidus (strain ATCC 49558 / DSM 4304 / JCM 9628 / NBRC 100126 / VC-16): dtdA, D-aminoacyl-tRNA deacylase (O29630; by sequence model)
- Aromatoleum aromaticum (strain DSM 19018 / LMG 30748 / EbN1) (Azoarcus sp. (strain EbN1)): dtd, D-aminoacyl-tRNA deacylase (Q5P951; by sequence model)
- Azoarcus olearius: dtd, D-aminoacyl-tRNA deacylase (A1K1M2; by sequence model)
- Azobacteroides pseudotrichonymphae genomovar. CFP2: dtd, D-aminoacyl-tRNA deacylase (B6YS15; by sequence model)
- Azotobacter vinelandii (strain DJ / ATCC BAA-1303): dtd, D-aminoacyl-tRNA deacylase (C1DHT6; by sequence model)
- Bacillus amyloliquefaciens (Bacillus velezensis): dtd, D-aminoacyl-tRNA deacylase (A0A023W421; by sequence model)
- Bacillus anthracis: dtd, D-aminoacyl-tRNA deacylase (Q81LI3; by sequence model)
- Bacillus anthracis (strain A0248): dtd, D-aminoacyl-tRNA deacylase (C3P993; by sequence model)
- Bacillus anthracis (strain CDC 684 / NRRL 3495): dtd, D-aminoacyl-tRNA deacylase (C3L611; by sequence model)
- Bacillus cereus (strain 03BB102): dtd, D-aminoacyl-tRNA deacylase (C1ESV0; by sequence model)
- Bacillus cereus (strain AH187): dtd, D-aminoacyl-tRNA deacylase (B7HQG5; by sequence model)
- Bacillus cereus (strain AH820): dtd, D-aminoacyl-tRNA deacylase (B7JPZ2; by sequence model)
- Bacillus cereus (strain ATCC 10987 / NRS 248): dtd, D-aminoacyl-tRNA deacylase (Q730C6; by sequence model)
- Bacillus cereus (strain ATCC 14579 / DSM 31 / CCUG 7414 / JCM 2152 / NBRC 15305 / NCIMB 9373 / NCTC 2599 / NRRL B-3711): dtd, D-aminoacyl-tRNA deacylase (Q817X5; by sequence model)
- Bacillus cereus (strain B4264): dtd, D-aminoacyl-tRNA deacylase (B7HE40; by sequence model)
- Bacillus cereus (strain G9842): dtd, D-aminoacyl-tRNA deacylase (B7IIR8; by sequence model)
- Bacillus cereus (strain Q1): dtd, D-aminoacyl-tRNA deacylase (B9IYY0; by sequence model)
- Bacillus cereus (strain ZK / E33L): dtd, D-aminoacyl-tRNA deacylase (Q634D8; by sequence model)
- Bacillus cytotoxicus (strain DSM 22905 / CIP 110041 / 391-98 / NVH 391-98): dtd, D-aminoacyl-tRNA deacylase (A7GT88; by sequence model)
- Bacillus licheniformis (strain ATCC 14580 / DSM 13 / JCM 2505 / CCUG 7422 / NBRC 12200 / NCIMB 9375 / NCTC 10341 / NRRL NRS-1264 / Gibson 46): dtd, D-aminoacyl-tRNA deacylase (Q65GR0; by sequence model)
- Bacillus mycoides (strain KBAB4) (Bacillus weihenstephanensis): dtd, D-aminoacyl-tRNA deacylase (A9VIN2; by sequence model)
- Bacillus pumilus (strain SAFR-032): dtd, D-aminoacyl-tRNA deacylase (A8FFP8; by sequence model)
- Bacillus thuringiensis (strain Al Hakam): dtd, D-aminoacyl-tRNA deacylase (A0RJ14; by sequence model)
- Bacillus thuringiensis subsp. konkukian (strain 97-27): dtd, D-aminoacyl-tRNA deacylase (Q6HDC0; by sequence model)
- Bacillus velezensis (strain DSM 23117 / BGSC 10A6 / LMG 26770 / FZB42) (Bacillus amyloliquefaciens subsp. plantarum): dtd, D-aminoacyl-tRNA deacylase (A7Z754; by sequence model)
- Bacteroides fragilis (strain ATCC 25285 / DSM 2151 / CCUG 4856 / JCM 11019 / LMG 10263 / NCTC 9343 / Onslow / VPI 2553 / EN-2): dtd, D-aminoacyl-tRNA deacylase (Q5LIY8; by sequence model)
- Bacteroides fragilis (strain YCH46): dtd, D-aminoacyl-tRNA deacylase (Q650H8; by sequence model)
- Bacteroides thetaiotaomicron (strain ATCC 29148 / DSM 2079 / JCM 5827 / CCUG 10774 / NCTC 10582 / VPI-5482 / E50): dtd, D-aminoacyl-tRNA deacylase (Q8A2P0; by sequence model)
- Bdellovibrio bacteriovorus (strain ATCC 15356 / DSM 50701 / NCIMB 9529 / HD100): dtd, D-aminoacyl-tRNA deacylase (Q6MMK8; by sequence model)
- Beutenbergia cavernae (strain ATCC BAA-8 / DSM 12333 / CCUG 43141 / JCM 11478 / NBRC 16432 / NCIMB 13614 / HKI 0122): dtd, D-aminoacyl-tRNA deacylase (C5C226; by sequence model)
- Bifidobacterium adolescentis (strain ATCC 15703 / DSM 20083 / NCTC 11814 / E194a): dtd, D-aminoacyl-tRNA deacylase (A1A216; by sequence model)
- Bifidobacterium animalis subsp. lactis (strain AD011): dtd, D-aminoacyl-tRNA deacylase (B8DSS1; by sequence model)
- Bifidobacterium longum (strain DJO10A): dtd, D-aminoacyl-tRNA deacylase (B3DQN7; by sequence model)
- Bifidobacterium longum (strain NCC 2705): dtd, D-aminoacyl-tRNA deacylase (Q8G4Q2; by sequence model)
- Bifidobacterium longum subsp. infantis (strain ATCC 15697 / DSM 20088 / JCM 1222 / NCTC 11817 / S12): dtd, D-aminoacyl-tRNA deacylase (B7GQ87; by sequence model)
- Bos taurus (Bovine): DTD1, D-aminoacyl-tRNA deacylase 1 (Q2T9V8; by similarity)
- Brevibacillus brevis (strain 47 / JCM 6285 / NBRC 100599): dtd, D-aminoacyl-tRNA deacylase (C0ZAQ1; by sequence model)
- Burkholderia ambifaria (strain ATCC BAA-244 / DSM 16087 / CCUG 44356 / LMG 19182 / AMMD) (Burkholderia cepacia (strain AMMD)): dtd, D-aminoacyl-tRNA deacylase (Q0BI86; by sequence model)
- Burkholderia ambifaria (strain MC40-6): dtd, D-aminoacyl-tRNA deacylase (B1YTD6; by sequence model)
- Burkholderia cenocepacia (strain ATCC BAA-245 / DSM 16553 / LMG 16656 / NCTC 13227 / J2315 / CF5610) (Burkholderia cepacia (strain J2315)): dtd, D-aminoacyl-tRNA deacylase (B4EET1; by sequence model)
- Burkholderia cenocepacia (strain HI2424): dtd, D-aminoacyl-tRNA deacylase (A0K4L0; by sequence model)
- Burkholderia lata (strain ATCC 17760 / DSM 23089 / LMG 22485 / NCIMB 9086 / R18194 / 383): dtd, D-aminoacyl-tRNA deacylase (Q39JJ5; by sequence model)
- Burkholderia mallei (strain ATCC 23344): dtd, D-aminoacyl-tRNA deacylase (Q62HB3; by sequence model)
- Burkholderia mallei (strain NCTC 10229): dtd, D-aminoacyl-tRNA deacylase (A2S590; by sequence model)
- Burkholderia mallei (strain NCTC 10247): dtd, D-aminoacyl-tRNA deacylase (A3MP68; by sequence model)
- Burkholderia mallei (strain SAVP1): dtd, D-aminoacyl-tRNA deacylase (A1V060; by sequence model)
- Burkholderia multivorans (strain ATCC 17616 / 249): dtd, D-aminoacyl-tRNA deacylase (A9AH76; by sequence model)
- Burkholderia orbicola (strain AU 1054): dtd, D-aminoacyl-tRNA deacylase (Q1BZ40; by sequence model)
- Burkholderia orbicola (strain MC0-3): dtd, D-aminoacyl-tRNA deacylase (B1JVU9; by sequence model)
- Burkholderia pseudomallei (strain 1710b): dtd, D-aminoacyl-tRNA deacylase (Q3JNS1; by sequence model)
- Burkholderia pseudomallei (strain K96243): dtd, D-aminoacyl-tRNA deacylase (Q63QX1; by sequence model)
- Burkholderia thailandensis (strain ATCC 700388 / DSM 13276 / CCUG 48851 / CIP 106301 / E264): dtd, D-aminoacyl-tRNA deacylase (Q2SZ60; by sequence model)
- Burkholderia vietnamiensis (strain G4 / LMG 22486) (Burkholderia cepacia (strain R1808)): dtd, D-aminoacyl-tRNA deacylase (A4JBK9; by sequence model)
- Caldanaerobacter subterraneus subsp. tengcongensis (strain DSM 15242 / JCM 11007 / NBRC 100824 / MB4) (Thermoanaerobacter tengcongensis): dtd, D-aminoacyl-tRNA deacylase (Q8RAL7; by sequence model)
- Caldicellulosiruptor bescii (strain ATCC BAA-1888 / DSM 6725 / KCTC 15123 / Z-1320) (Anaerocellum thermophilum): dtd, D-aminoacyl-tRNA deacylase (B9ML29; by sequence model)
- Caldicellulosiruptor saccharolyticus (strain ATCC 43494 / DSM 8903 / Tp8T 6331): dtd, D-aminoacyl-tRNA deacylase (A4XI81; by sequence model)
- Caldivirga maquilingensis (strain ATCC 700844 / DSM 13496 / JCM 10307 / IC-167): dtdA, D-aminoacyl-tRNA deacylase (A8MCV2; by sequence model)
- Candida glabrata (strain ATCC 2001 / BCRC 20586 / JCM 3761 / NBRC 0622 / NRRL Y-65 / CBS 138) (Yeast) (Nakaseomyces glabratus): DTD1, D-aminoacyl-tRNA deacylase (Q6FT39; by similarity)
- Carboxydothermus hydrogenoformans (strain ATCC BAA-161 / DSM 6008 / Z-2901): dtd, D-aminoacyl-tRNA deacylase (Q3A9Z9; by sequence model)
- Cellvibrio japonicus (strain Ueda107) (Pseudomonas fluorescens subsp. cellulosa): dtd, D-aminoacyl-tRNA deacylase (B3PHR3; by sequence model)
- Cenarchaeum symbiosum (strain A): dtdA, D-aminoacyl-tRNA deacylase (A0RUG0; by sequence model)
- Cereibacter sphaeroides (strain ATCC 17023 / DSM 158 / JCM 6121 / CCUG 31486 / LMG 2827 / NBRC 12203 / NCIMB 8253 / ATH 2.4.1.) (Rhodobacter sphaeroides): dtd, D-aminoacyl-tRNA deacylase (Q3J474; by sequence model)
- Cereibacter sphaeroides (strain ATCC 17029 / ATH 2.4.9) (Rhodobacter sphaeroides): dtd, D-aminoacyl-tRNA deacylase (A3PI75; by sequence model)
- Cereibacter sphaeroides (strain KD131 / KCTC 12085) (Rhodobacter sphaeroides): dtd, D-aminoacyl-tRNA deacylase (B9KPE1; by sequence model)
- Chlorobaculum parvum (strain DSM 263 / NCIMB 8327) (Chlorobium vibrioforme subsp. thiosulfatophilum): dtd, D-aminoacyl-tRNA deacylase (B3QL07; by sequence model)
- Chlorobaculum tepidum (strain ATCC 49652 / DSM 12025 / NBRC 103806 / TLS) (Chlorobium tepidum): dtd, D-aminoacyl-tRNA deacylase (Q8KBF6; by sequence model)
- Chlorobium limicola (strain DSM 245 / NBRC 103803 / 6330): dtd, D-aminoacyl-tRNA deacylase (B3EG59; by sequence model)
- Chlorobium phaeobacteroides (strain DSM 266 / SMG 266 / 2430): dtd, D-aminoacyl-tRNA deacylase (A1BI65; by sequence model)
- Chloroflexus aggregans (strain MD-66 / DSM 9485): dtd, D-aminoacyl-tRNA deacylase (B8G857; by sequence model)
- Chloroflexus aurantiacus (strain ATCC 29364 / DSM 637 / Y-400-fl): dtd, D-aminoacyl-tRNA deacylase (B9LIV8; by sequence model)
- Chloroflexus aurantiacus (strain ATCC 29366 / DSM 635 / J-10-fl): dtd, D-aminoacyl-tRNA deacylase (A9WE39; by sequence model)
- Chloroherpeton thalassium (strain ATCC 35110 / GB-78): dtd, D-aminoacyl-tRNA deacylase (B3QTV8; by sequence model)
- Christiangramia forsetii (strain DSM 17595 / CGMCC 1.15422 / KT0803) (Gramella forsetii): dtd, D-aminoacyl-tRNA deacylase (A0LY87; by sequence model)
- Chromobacterium violaceum (strain ATCC 12472 / DSM 30191 / JCM 1249 / CCUG 213 / NBRC 12614 / NCIMB 9131 / NCTC 9757 / MK): dtd, D-aminoacyl-tRNA deacylase (Q7NYM3; by sequence model)
- Chromohalobacter israelensis (strain ATCC BAA-138 / DSM 3043 / CIP 106854 / NCIMB 13768 / 1H11) (Chromohalobacter salexigens): dtd, D-aminoacyl-tRNA deacylase (Q1QSS9; by sequence model)
- Citrifermentans bemidjiense (strain ATCC BAA-1014 / DSM 16622 / JCM 12645 / Bem) (Geobacter bemidjiensis): dtd, D-aminoacyl-tRNA deacylase (B5EAS6; by sequence model)
- Citrobacter koseri (strain ATCC BAA-895 / CDC 4225-83 / SGSC4696): dtd, D-aminoacyl-tRNA deacylase (A8AL53; by sequence model)
- Clostridioides difficile (strain 630) (Peptoclostridium difficile): dtd, D-aminoacyl-tRNA deacylase (Q183H9; by sequence model)
- Clostridium acetobutylicum (strain ATCC 824 / DSM 792 / JCM 1419 / IAM 19013 / LMG 5710 / NBRC 13948 / NRRL B-527 / VKM B-1787 / 2291 / W): dtd, D-aminoacyl-tRNA deacylase (Q97GU2; by sequence model)
- Clostridium beijerinckii (strain ATCC 51743 / NCIMB 8052) (Clostridium acetobutylicum): dtd, D-aminoacyl-tRNA deacylase (A6LTN7; by sequence model)
- Clostridium botulinum (strain 657 / Type Ba4): dtd, D-aminoacyl-tRNA deacylase (C3KTC0; by sequence model)
- Clostridium botulinum (strain ATCC 19397 / Type A): dtd, D-aminoacyl-tRNA deacylase (A7FY07; by sequence model)
- Clostridium botulinum (strain Alaska E43 / Type E3): dtd, D-aminoacyl-tRNA deacylase (B2V347; by sequence model)
- Clostridium botulinum (strain Eklund 17B / Type B): dtd, D-aminoacyl-tRNA deacylase (B2TN01; by sequence model)
- Clostridium botulinum (strain Hall / ATCC 3502 / NCTC 13319 / Type A): dtd, D-aminoacyl-tRNA deacylase (A5I6D9; by sequence model)
- Clostridium botulinum (strain Kyoto / Type A2): dtd, D-aminoacyl-tRNA deacylase (C1FKE9; by sequence model)
- Clostridium botulinum (strain Langeland / NCTC 10281 / Type F): dtd, D-aminoacyl-tRNA deacylase (A7GHS6; by sequence model)
- Clostridium botulinum (strain Loch Maree / Type A3): dtd, D-aminoacyl-tRNA deacylase (B1L0A0; by sequence model)
- Clostridium botulinum (strain Okra / Type B1): dtd, D-aminoacyl-tRNA deacylase (B1IME1; by sequence model)
- Clostridium kluyveri (strain ATCC 8527 / DSM 555 / NBRC 12016 / NCIMB 10680 / K1): dtd, D-aminoacyl-tRNA deacylase (A5N1Z2; by sequence model)
- Clostridium novyi (strain NT): dtd, D-aminoacyl-tRNA deacylase (A0PZW6; by sequence model)
- Clostridium perfringens (strain 13 / Type A): dtd, D-aminoacyl-tRNA deacylase (Q8XJ24; by sequence model)
- Clostridium perfringens (strain ATCC 13124 / DSM 756 / JCM 1290 / NCIMB 6125 / NCTC 8237 / Type A): dtd, D-aminoacyl-tRNA deacylase (Q0TP24; by sequence model)
- Clostridium perfringens (strain SM101 / Type A): dtd, D-aminoacyl-tRNA deacylase (Q0SRP4; by sequence model)
- Clostridium tetani (strain Massachusetts / E88): dtd, D-aminoacyl-tRNA deacylase (Q892A9; by sequence model)
- Colwellia psychrerythraea (strain 34H / ATCC BAA-681) (Vibrio psychroerythus): dtd, D-aminoacyl-tRNA deacylase (Q489A4; by sequence model)
- Corynebacterium efficiens (strain DSM 44549 / YS-314 / AJ 12310 / JCM 11189 / NBRC 100395): dtd, D-aminoacyl-tRNA deacylase (Q8FPG8; by sequence model)
- Corynebacterium glutamicum (strain ATCC 13032 / DSM 20300 / JCM 1318 / BCRC 11384 / CCUG 27702 / LMG 3730 / NBRC 12168 / NCIMB 10025 / NRRL B-2784 / 534): dtd, D-aminoacyl-tRNA deacylase (Q8NP96; by sequence model)
- Corynebacterium glutamicum (strain R): dtd, D-aminoacyl-tRNA deacylase (A4QES6; by sequence model)
- Corynebacterium kroppenstedtii (strain DSM 44385 / JCM 11950 / CIP 105744 / CCUG 35717): dtd, D-aminoacyl-tRNA deacylase (C4LJ12; by sequence model)
- Corynebacterium urealyticum (strain ATCC 43042 / DSM 7109): dtd, D-aminoacyl-tRNA deacylase (B1VDF7; by sequence model)
- Cronobacter sakazakii (strain ATCC BAA-894) (Enterobacter sakazakii): dtd, D-aminoacyl-tRNA deacylase (A7MQD6; by sequence model)
- Cupriavidus metallidurans (strain ATCC 43123 / DSM 2839 / NBRC 102507 / CH34) (Ralstonia metallidurans): dtd, D-aminoacyl-tRNA deacylase (Q1LRC2; by sequence model)
- Cupriavidus necator (strain ATCC 17699 / DSM 428 / KCTC 22496 / NCIMB 10442 / H16 / Stanier 337) (Ralstonia eutropha): dtd, D-aminoacyl-tRNA deacylase (Q0KED0; by sequence model)
- Cupriavidus pinatubonensis (strain JMP 134 / LMG 1197) (Cupriavidus necator (strain JMP 134)): dtd, D-aminoacyl-tRNA deacylase (Q475S4; by sequence model)
- Cupriavidus taiwanensis (strain DSM 17343 / BCRC 17206 / CCUG 44338 / CIP 107171 / LMG 19424 / R1) (Ralstonia taiwanensis (strain LMG 19424)): dtd, D-aminoacyl-tRNA deacylase (B2AH66; by sequence model)
- Cutibacterium acnes (strain DSM 16379 / KPA171202) (Propionibacterium acnes): dtd, D-aminoacyl-tRNA deacylase (Q6AAW5; by sequence model)
- Cyanothece sp. (strain PCC 7425 / ATCC 29141): dtd, D-aminoacyl-tRNA deacylase (B8HUW5; by sequence model)
- Cytophaga hutchinsonii (strain ATCC 33406 / DSM 1761 / CIP 103989 / NBRC 15051 / NCIMB 9469 / D465): dtd, D-aminoacyl-tRNA deacylase (Q11RA1; by sequence model)
- Dechloromonas aromatica (strain RCB): dtd, D-aminoacyl-tRNA deacylase (Q47K67; by sequence model)
- Dehalococcoides mccartyi (strain ATCC BAA-2100 / JCM 16839 / KCTC 5957 / BAV1): dtd, D-aminoacyl-tRNA deacylase (A5FSN9; by sequence model)
- Dehalococcoides mccartyi (strain ATCC BAA-2266 / KCTC 15142 / 195) (Dehalococcoides ethenogenes (strain 195)): dtd, D-aminoacyl-tRNA deacylase (Q3ZAH5; by sequence model)
- Dehalococcoides mccartyi (strain CBDB1): dtd, D-aminoacyl-tRNA deacylase (Q3ZWA4; by sequence model)
- Deinococcus deserti (strain DSM 17065 / CIP 109153 / LMG 22923 / VCD115): dtd, D-aminoacyl-tRNA deacylase (C1CUI9; by sequence model)
- Deinococcus geothermalis (strain DSM 11300 / CIP 105573 / AG-3a): dtd, D-aminoacyl-tRNA deacylase (Q1IY72; by sequence model)
- Deinococcus radiodurans (strain ATCC 13939 / DSM 20539 / JCM 16871 / CCUG 27074 / LMG 4051 / NBRC 15346 / NCIMB 9279 / VKM B-1422 / R1): dtd, D-aminoacyl-tRNA deacylase (Q9RVY1; by sequence model)
- Delftia acidovorans (strain DSM 14801 / SPH-1): dtd, D-aminoacyl-tRNA deacylase (A9BUE9; by sequence model)
- Desulfatibacillum aliphaticivorans: dtd, D-aminoacyl-tRNA deacylase (B8FHU4; by sequence model)
- Desulfitobacterium hafniense (strain DSM 10664 / DCB-2): dtd, D-aminoacyl-tRNA deacylase (B8FQT8; by sequence model)
- Desulfitobacterium hafniense (strain Y51): dtd, D-aminoacyl-tRNA deacylase (Q24UQ3; by sequence model)
- Desulforamulus reducens (strain ATCC BAA-1160 / DSM 100696 / MI-1) (Desulfotomaculum reducens): dtd, D-aminoacyl-tRNA deacylase (A4J2H0; by sequence model)
- Desulforudis audaxviator (strain MP104C): dtd, D-aminoacyl-tRNA deacylase (B1I337; by sequence model)
- Desulfosudis oleivorans (strain DSM 6200 / JCM 39069 / Hxd3) (Desulfococcus oleovorans): dtd, D-aminoacyl-tRNA deacylase (A8ZUJ9; by sequence model)
- Desulfotalea psychrophila (strain LSv54 / DSM 12343): dtd, D-aminoacyl-tRNA deacylase (Q6AS26; by sequence model)
- Desulfovibrio desulfuricans (strain ATCC 27774 / DSM 6949 / MB): dtd, D-aminoacyl-tRNA deacylase (B8J080; by sequence model)
- Desulfurococcus amylolyticus (strain DSM 18924 / JCM 16383 / VKM B-2413 / 1221n) (Desulfurococcus kamchatkensis): dtdA, D-aminoacyl-tRNA deacylase (B8D4Z8; by sequence model)
- Dichelobacter nodosus (strain VCS1703A): dtd, D-aminoacyl-tRNA deacylase (A5EVP7; by sequence model)
- Dictyoglomus thermophilum (strain ATCC 35947 / DSM 3960 / H-6-12): dtd, D-aminoacyl-tRNA deacylase (B5YDT2; by sequence model)
- Dictyoglomus turgidum (strain DSM 6724 / Z-1310): dtd, D-aminoacyl-tRNA deacylase (B8E1C2; by sequence model)
- Dictyostelium discoideum (Social amoeba): dtd, D-aminoacyl-tRNA deacylase (Q54EY1; by similarity)
- Dinoroseobacter shibae (strain DSM 16493 / NCIMB 14021 / DFL 12): dtd, D-aminoacyl-tRNA deacylase (A8LJ36; by sequence model)
- Ectopseudomonas mendocina (strain ymp) (Pseudomonas mendocina): dtd, D-aminoacyl-tRNA deacylase (A4XPL8; by sequence model)
- Edwardsiella ictaluri (strain 93-146): dtd, D-aminoacyl-tRNA deacylase (C5BC71; by sequence model)
- Enterobacter sp. (strain 638): dtd, D-aminoacyl-tRNA deacylase (A4WGB6; by sequence model)
- Enterococcus faecalis (strain ATCC 700802 / V583): dtd, D-aminoacyl-tRNA deacylase (Q833H9; by sequence model)
- Eremothecium gossypii (strain ATCC 10895 / CBS 109.51 / FGSC 9923 / NRRL Y-1056) (Yeast) (Ashbya gossypii): DTD1, D-aminoacyl-tRNA deacylase (Q75E22; by similarity)
- Erwinia tasmaniensis (strain DSM 17950 / CFBP 7177 / CIP 109463 / NCPPB 4357 / Et1/99): dtd, D-aminoacyl-tRNA deacylase (B2VFA6; by sequence model)
- Escherichia coli (strain 55989 / EAEC): dtd, D-aminoacyl-tRNA deacylase (B7L9D6; by sequence model)
- Escherichia coli (strain ATCC 8739 / DSM 1576 / NBRC 3972 / NCIMB 8545 / WDCM 00012 / Crooks): dtd, D-aminoacyl-tRNA deacylase (B1IVJ1; by sequence model)
- Escherichia coli (strain K12 / DH10B): dtd, D-aminoacyl-tRNA deacylase (B1XB55; by sequence model)
- Escherichia coli (strain K12 / MC4100 / BW2952): dtd, D-aminoacyl-tRNA deacylase (C5A055; by sequence model)
- Escherichia coli (strain SE11): dtd, D-aminoacyl-tRNA deacylase (B6I4M4; by sequence model)
- Escherichia coli (strain SMS-3-5 / SECEC): dtd, D-aminoacyl-tRNA deacylase (B1LMS1; by sequence model)
- Escherichia coli (strain UTI89 / UPEC): dtd, D-aminoacyl-tRNA deacylase (Q1R431; by sequence model)
- Escherichia coli O127:H6 (strain E2348/69 / EPEC): dtd, D-aminoacyl-tRNA deacylase (B7UNK4; by sequence model)
- Escherichia coli O139:H28 (strain E24377A / ETEC): dtd, D-aminoacyl-tRNA deacylase (A7ZU92; by sequence model)
- Escherichia coli O157:H7: dtd, D-aminoacyl-tRNA deacylase (P0A6M6; by sequence model)
- Escherichia coli O157:H7 (strain EC4115 / EHEC): dtd, D-aminoacyl-tRNA deacylase (B5YZ24; by sequence model)
- Escherichia coli O17:K52:H18 (strain UMN026 / ExPEC): dtd, D-aminoacyl-tRNA deacylase (B7NFI6; by sequence model)
- Escherichia coli O1:K1 / APEC: dtd, D-aminoacyl-tRNA deacylase (A1AI64; by sequence model)
- Escherichia coli O45:K1 (strain S88 / ExPEC): dtd, D-aminoacyl-tRNA deacylase (B7MI18; by sequence model)
- Escherichia coli O6:H1 (strain CFT073 / ATCC 700928 / UPEC): dtd, D-aminoacyl-tRNA deacylase (P0A6M5; by sequence model)
- Escherichia coli O6:K15:H31 (strain 536 / UPEC): dtd, D-aminoacyl-tRNA deacylase (Q0TAH5; by sequence model)
